Type: protein
Organism: Homo sapiens

Targets:
- [this protein] up-regulates the activity of TP53 (indirect). PMID 27773928
- [this protein] up-regulates the activity of GRB2 by binding. PMID 8626404
- [this protein] up-regulates the activity of NCK1 by binding. PMID 16503409
- [this protein] destabilizes EGFR by polyubiquitination. PMID 10542134
- [this protein] destabilizes PIK3R1 by polyubiquitination. PMID 11087752
- [this protein] up-regulates the activity of TYRO3 by ubiquitination. PMID 31531847
- [this protein] destabilizes CLEC6A by ubiquitination. PMID 27432944
- [this protein] down-regulates the activity of EGFR by ubiquitination. PMID 11375397
- [this protein] down-regulates the activity of FLT3 by ubiquitination. PMID 19276253
- [this protein] destabilizes IGF1R by ubiquitination. PMID 24885194
- [this protein] down-regulates the activity of KIT by ubiquitination. PMID 15315962
- [this protein] down-regulates the quantity of NTRK1 by ubiquitination. PMID 35288194
- [this protein] down-regulates the activity of PIK3R2 by ubiquitination. PMID 11087752
- [this protein] down-regulates the quantity of STAT6 by ubiquitination at Lys108, Lys398. PMID 24508458
- [this protein] down-regulates the quantity of SYK by ubiquitination. PMID 12771181

Regulator: CBLB
Identifier: Q13191
Protein name: E3 ubiquitin-protein ligase CBL-B